Subunit: TRMT10A
Organism: Homo sapiens

Complexes listed under this subunit:
TRMT10A x2 [PDB; PDB:4fmw]